Fur regulon
Caulobacter segnis ATCC 21756, RegPrecise 3

Biological process: Iron homeostasis
Effector: Iron ion, (Fe2+)
Regulator family: FUR
Regulator locus tag: Cseg_0017
Regulog: Fur - Caulobacterales
Regulator type: Transcription factor
Regulation mode: repressor (activator)
Size: 17 genes in 9 operons
Method: comparative genomics reconstruction; positions are relative to the first gene's start codon

Regulated operons:
Operon omp5-COG3182
  Site: GTTGCAAGTGACTTTCAAT at -63 (score 4.9)
  omp5 (Cseg_2761): TonB-dependent siderophore receptor
  COG3182 (Cseg_2760): PepSY-associated TM helix domain-containing protein
Operon omp8-Cseg_2391-Cseg_2392
  Site: AATGCAATTGACTCGCAAT at -65 (score 5)
  omp8 (Cseg_2390): TonB-dependent siderophore receptor
  Cseg_2391: Hypothetical protein
  Cseg_2392: PepSY-associated TM helix domain-containing protein
Operon PF03929-Cseg_3546-Cseg_3547
  Site: ATTGCAATTCGTTCTCAAG at -58 (score 4.2)
  PF03929 (Cseg_3545): PepSY-associated TM helix domain-containing protein
  Cseg_3546: Putative exported protein
  Cseg_3547: Putative exported protein
Operon feoA-feoB
  Site: ACTGATAATCGTTCGCAAT at -34 (score 4.1)
  feoA (Cseg_3671): Ferrous iron transport protein A
  feoB (Cseg_3670): Ferrous iron transport protein B
Operon omp2
  Sites: ATTGCGAGCGATTATCATT at -100 (score 4.6); ATTGCGACTGCGTCTCAAG at -84 (score 5.3)
  omp2 (Cseg_0043): TonB-dependent siderophore receptor
Operon bfd-bfr
  Site: AATGAGAGTCAGTTGCAAA at -73 (score 4.7)
  bfd (Cseg_0656): Bacterioferritin-associated ferredoxin
  bfr (Cseg_0657): Bacterioferritin
Operon Cseg_3161
  Site: TTTGCGATTGACTCGCAAC at -129 (score 5)
  Cseg_3161: Hypothetical protein
Operon omp4
  Site: ATTGCGAATGGTTCGCATA at -39 (score 4.8)
  omp4 (Cseg_2844): TonB-dependent siderophore receptor
Operon Cseg_2843-Cseg_2842
  Site: TATGCGAACCATTCGCAAT at -137 (score 4.8)
  Cseg_2843: Nickel transport complex family transportert, transmembrane component
  Cseg_2842: EF-Hand domain-containing protein
